Rotenone metabolism
Organism: Homo sapiens. WikiPathways WP5486.
Classified as: xenobiotic metabolic pathway

Human metabolism of rotenone is mostly happening because of the CYP3A4 and CYP2C19 enzymes, resulting in two 12a-hydroxyrotenone isomers (rotenolone I and rotenolone II) and 8′-hydroxyrotenone.

Steps of the pathway (the order is not curated; it follows the arrows of the diagram):
1. rotenone is converted to (rotenolone I, rotenolone II)
2. rotenone is converted to 8′-hydroxyrotenone

Also drawn, without a connecting line: CYP3A4; CYP2C19

Gene products (2): CYP3A4, CYP2C19

Small molecules: rotenone (Wikidata Q412388), rotenolone I (PubChem-compound 68184), 8′-hydroxyrotenone (PubChem-compound 92207), rotenolone II (PubChem-compound 99189)

References:
- Fukami JI et al. (1967) Metabolism of rotenone in vitro by tissue homogenates from mammals and insects. Science. PMID 4381128
- (1969) Oxidative metabolism of rotenone in mammals, fish, and insects and its relation to selective toxicity Journal of Agricultural and Food Chemistry. DOI 10.1021/jf60166a048
- Innos J et al. (2021) Using Rotenone to Model Parkinson's Disease in Mice: A Review of the Role of Pharmacokinetics. Chem Res Toxicol. PMID 33961406
- Caboni P et al. (2004) Rotenone, deguelin, their metabolites, and the rat model of Parkinson's disease. Chem Res Toxicol. PMID 15540952